Organism: Homo sapiens

Regulation collected from pathway and interaction resources:
1. [this gene product] ([this gene product]) acts on [this gene product] [HPRD, HPRD-phos, PhosphoSite, iPTMnet; PMID 15302935, 17287340, 18452278, 18669648, 18767875, 19413330, 19651622, 19664994, 20068231, 20166139, 11448987]
2. ATM (Serine-protein kinase ATM) acts on [this gene product] [SPIKE; PMID 17525332]
3. CSNK2A2 (Casein kinase II subunit alpha') activates [this gene product] [NetworKIN, PhosphoNetworks, Wang; PMID 17570479]
4. SRPK2 (SRSF protein kinase 2) activates [this gene product] [InnateDB, PhosphoNetworks, Wang; PMID 23602568]
5. Signalling regulators without a cited paper, each activates [this gene product]: AKT1, CSNK2A1 [PhosphoNetworks, Wang]; MAP2K4 [Wang]
6. AR (Androgen receptor) regulates transcription of [this gene product] [HTRIdb; PMID 20610535]
7. FOXP3 (Forkhead box protein P3) regulates transcription of [this gene product] [HTRIdb; PMID 20554955]
8. Phosphorylation at Ser188 by [this gene product] [HPRD, KEA, PhosphoSite, phosphoELM; PMID 15302935, 17287340, 18452278, 18669648, 18767875, 19413330, 19651622, 19664994, 20068231, 20166139]
9. Binding partners, no direction known: AKAP17A [HPRD, IntAct, Lit-BM-17, SPIKE; PMID 16982639, 17145710]; ARRB1 [HINT, IntAct, SPIKE; PMID 17353931, 17620599, 17145710]; SNRNP70 [HPRD, Lit-BM-17; PMID 11448987]; SRSF2 [HPRD, SPIKE; PMID 11448987, 16713569]; U2AF1 [HPRD, Lit-BM-17; PMID 11448987]

Intercellular roles and location: intracellular
SignaLink pathways: TGF

Target: ZRANB2
Identifier: O95218
Protein name: Zinc finger Ran-binding domain-containing protein 2